Comprehensive analysis of prognostic significance of cadherin (CDH) gene family in breast cancer
Comprehensive analysis of prognostic significance of cadherin (CDH) gene family in breast cancer. Su-Chi Ku, et al. Aging (Albany NY). 2022 Oct 31;14(20):8498-8567. PMC9648792, F8

MetaCore enrichment pathway analysis of genes coexpressed with cadherin 1 (CDH1). The top 10% of expressed genes coexpressed with CDH1 from both Metabric (1804 genes) and TCGA (2003 genes) were extracted. Overlapping (805) genes were integrated to implement a pathway analysis, which formed a pathway list ordered by the -log p value. “Immune response B cell antigen receptor (BCR) pathway” was at the top of the pathway list when performing the “biological process” analysis. The figure demonstrates interactions between genes and proteins. Symbols represent proteins. Arrows depict protein interactions (green, activation; red, inhibition). Thermometer-like histograms indicate microarray gene expressions (blue, downregulated; red, upregulated).

Candidate Homo sapiens genes, from OCR of the figure and alias matching: BCR, IL4, NGF, HRAS, RHO, CARD11, REL, CA1, RAC1, BAD, CD19, CDC42, MTOR
